Reaction: PMF [side 1] + 4-hydroxybenzoate [side 2] = PMF [side 2] + 4-hydroxybenzoate [side 1]
Mass and charge balanced. Transport between compartments.

The same reaction in each source database:
- BiGG: H+ [cytosol] + 4-Hydroxybenzoate [periplasm] = 4-Hydroxybenzoate [cytosol] + H+ [periplasm]
- MetaCyc: 4-hydroxybenzoate [inside] + H+ [outside] <=> 4-hydroxybenzoate [outside] + H+ [inside]
- Rhea: 4-hydroxybenzoate(in) + H(+)(out) = 4-hydroxybenzoate(out) + H(+)(in)
- ModelSEED: H+ [outside] + 4-Hydroxybenzoate [inside] = H+ [inside] + 4-Hydroxybenzoate [outside]

Names: 4-hydroxybenzoate transport out via antiporter; 4-hydroxybenzoate:proton antiport; Transport of 4-hydroxybenzoate; TRANS-RXN0-233.cp

Source identifiers: BiGG 4HBZt3pp, MetaCyc TRANS-RXN0-233, Rhea 28815, ModelSEED rxn29120
MetaNetX MNXR124001
